Cage-only SAP54 vs cage-only GFP treatments show a limited number of biotic stress DEGs
The phytoplasma SAP54 effector acts as a molecular matchmaker for leafhopper vectors by targeting plant MADS-box factor SVP. Zigmunds Orlovskis, et al. eLife. 2025 Jan 07;13(NA). PMC11706604, SF2_3

(A) Euler-Venn diagrams illustrating DEGs in SAP54 plants exposed to female or male or no leafhoppers compared to no insect exposed (empty cage-only) GFP plants. (B) Mapman diagram of DEGs involved in biotic stress in the cage-only SAP54 vs cage-only GFP plants. Pathways are indicated and each square is a gene with red versus green shades illustrating the level of up- or downregulation
